Regulog: MalR - Alteromonadales
Species: Alteromonadales
Database: RegPrecise 3
Biological process: Maltose utilization; Maltodextrin utilization
Effector: Maltose
Regulator family: LacI
Regulator type: Transcription factor
Regulation mode: repressor
Genomes: Pseudoalteromonas tunicata D2 (7 genes); Alteromonadales bacterium TW-7 (9 genes); Colwellia psychrerythraea 34H (10 genes); Pseudoalteromonas haloplanktis TAC125 (8 genes); Glaciecola sp. HTCC2999 (7 genes); Alteromonas macleodii 'Deep ecotype' (12 genes); Pseudoalteromonas atlantica T6c (14 genes)
Most common sites: TTTTGAATACGTATGCAGTC, GACTGAATACGTATGCAATT, AAATGCATACGTATGCATGC, TTTTGCATACGTATTCAAAG, GTGTGAATACGTATGCAAGC, AAATGAATACGTATGTAGAT

Regulated gene orthologs, most conserved first:
- omp(Mal) (Predicted maltose-specific outer membrane transporter, TonB-dependent): 6 of 7 genomes (PTD2_18680, ATW7_07439, CPS_0993, PSHAa1352, MADE_01879, Patl_1938)
- trpH (Tryptophan halogenase): 6 of 7 genomes (PTD2_18685, ATW7_07434, CPS_0992, PSHAa1353, MADE_01880, Patl_1939)
- amyA (Alpha-amylase (EC 3.2.1.1)): 6 of 7 genomes (PTD2_18700, ATW7_07424, PSHAa1355, GHTCC_010100005130, MADE_01887, Patl_2340)
- susA (Neopullulanase (EC 3.2.1.135)): 4 of 7 genomes (PTD2_18690, ATW7_07429, PSHAa1354, MADE_01888)
- malZ (Maltodextrin glucosidase (EC 3.2.1.20)): 4 of 7 genomes (PTD2_18670, ATW7_07444, CPS_0984, PSHAa1351)
- omp(Mal)2 (Predicted maltose-specific outer membrane transporter, TonB-dependent): 4 of 7 genomes (ATW7_17257, CPS_1693, MADE_01881, Patl_1940)
- pulA (Alpha-1,6-glucosidases, pullulanase-type): 4 of 7 genomes (ATW7_17262, CPS_1694, MADE_01882, Patl_1941)
- aglA (Alpha-glucosidase (EC 3.2.1.20)): 4 of 7 genomes (CPS_0983, GHTCC_010100005135, MADE_03950, Patl_2338)
- amyA2 (Alpha-amylase precursor (EC 3.2.1.1)): 3 of 7 genomes (PTD2_20842, ATW7_11801, Patl_2859)
- susB (Alpha-glucosidase (EC 3.2.1.20)): 3 of 7 genomes (PTD2_01461, ATW7_17172, PSHAa2848)
- malT (Predicted maltose transporter MalT): 3 of 7 genomes (CPS_0975, MADE_01889, Patl_2187)
- malQ (4-alpha-glucanotransferase (amylomaltase) (EC 2.4.1.25)): 3 of 7 genomes (GHTCC_010100004775, MADE_01251, Patl_1635)
- glgB (1,4-alpha-glucan (glycogen) branching enzyme, GH-13-type (EC 2.4.1.18)): 3 of 7 genomes (GHTCC_010100004780, MADE_01252, Patl_1636)
- glgX (Glycogen debranching enzyme (EC 3.2.1.-)): 3 of 7 genomes (GHTCC_010100004785, MADE_01253, Patl_1637)
- cgt (Cyclomaltodextrin glucanotransferase EC=2.4.1.19): 3 of 7 genomes (GHTCC_010100006907, MADE_01890, Patl_2186)
- glgP (Glycogen phosphorylase (EC 2.4.1.1)): 2 of 7 genomes (GHTCC_010100010210, Patl_2197)
- amyA3 (Alpha-amylase precursor (EC 3.2.1.1)): 1 of 7 genomes (CPS_3370)
- glk (Glucokinase (EC 2.7.1.2)): 1 of 7 genomes (CPS_0982)
- malT2 (Predicted maltose transporter MalT): 1 of 7 genomes (PSHAa1356)
- pulA2 (Putative pullulanase (Alpha-dextrin endo-1,6-alpha-glucosidase) EC=3.2.1.41): 1 of 7 genomes (Patl_2339)
